Relations of Homo sapiens TNFRSF14-AS1 in Comparative Toxicogenomics Database, through Pathway Commons

TNFRSF14-AS1 is affected by diuron [PMID 35967413]; fipronil [PMID 28991164]; valproic acid [PMID 29154799].